Organism: Homo sapiens
Source: DisGeNet, disease

Members (5):
CP, FTH1, HAMP, SLC40A1, TF

Category: Iron Overload